MNXR164463: reaction in the MetaNetX namespace

Reaction: an acyl-phosphate-[fatty acid-binding protein] (MNXM1096751) + a fatty acid (MNXM739618) = an acyl-[fatty acid-binding protein] (MNXM1096804) + an acyl phosphate (MNXM1999)
Not balanced or not checked.
Compounds:
- an acyl-phosphate-[fatty acid-binding protein] (MNXM1096751; metacycM:Acyl-PO4-FAKB)
- a fatty acid (MNXM739618; metacycM:Fatty-Acids), CO2*, charge -1, SMILES [*]C(=O)[O-]
- an acyl-[fatty acid-binding protein] (MNXM1096804; metacycM:Fatty-Acid-FAKB)
- an acyl phosphate (MNXM1999; chebi:59918), CO5P*, charge -2, SMILES [*]C(=O)OP(=O)([O-])[O-]

The same reaction in each source database:
- MetaCyc RXN-19810: an acyl-phosphate-[fatty acid-binding protein] + a fatty acid => an acyl phosphate + an acyl-[fatty acid-binding protein]
